Organism: Homo sapiens

Steps in order:

(1) PG transports from the ER membrane to the late endosome membrane
Equation: PG [endoplasmic reticulum membrane] → PG [late endosome membrane]
Lysobisphosphatidic acid, also known as bis(monoacylglycerol) hydrogen phosphate (BMP), is enriched in late endosomes and not found in the endoplasmic reticulum (ER) or mitochondria where phosphatidylglycerol (PG) is synthesised. Late endosomes form membrane contact sites with the ER, providing a means for PG to enter the late endosome and be converted to BMP (Levine 2004, Eden et al. 2010, Kobayashi et al. 1998, Hullin-Matsuda et al. 2007, Kobayashi et al. 1999).
Where:
  PG = 1,2-diacyl-sn-glycero-3-phospho-(1'-sn-glycerol)(1-)
PMID: 15350976, 10559883, 20118922, 9515966, 17558022
Follows, from another pathway: PC is transphosphatidylated to PG by PLD1-4/6; 1-acyl LPG is acylated to PG by LPGAT; 2-acyl LPG is acylated to PG by LPGAT
Leads to: step 2

(2) PG is converted to BMP
Equation: PG → BMP
Takes place in: late endosome membrane
The biosynthetic pathway of lysobisphosphatidic acid, also known as bis(monoacylglycerol) hydrogen phosphate (BMP), is still not fully understood with the in vivo enzymes responsible yet to be fully identified. It appears to involve multiple steps including hydrolysis of phosphatidylglycerol (PG) by a phospholipase A2, acylation, and a reorientation of the phosphoryl ester (Poorthuis & Hostetler 1978, Heravi & Waite 1999, Hullin-Matsuda et al. 2007, Gallala & Sandhoff 2010).
Where:
  BMP = lysobisphosphatidic acid
PMID: 650089, 10101262, 21136156, 17558022

Pathway: Synthesis of BMP
Reactome R-HSA-1483171; GO: lysobisphosphatidic acid biosynthetic process (GO:2001312)

Parent pathway: Glycerophospholipid biosynthesis

Lysobisphosphatidic acid, also known as bis(monoacylglycerol) hydrogen phosphate (BMP), is enriched in late endosomes and not found in the endoplasmic reticulum (ER) or mitochondria where phosphatidylglycerol (PG) is synthesized. Late endosomes form membrane contact sites with the ER, providing a means for PG to enter the late endosome and be converted to BMP via hydrolysis by a phospholipase A2, followed by acylation, and a reorientation of the phosphoryl ester (Poorthuis & Hostetler 1978, Heravi & Waite 1999, Hullin-Matsuda et al. 2007, Gallala & Sandhoff 2010).
PMID: 650089, 10101262, 21136156, 17558022